Or1e26 (MGI:MGI:3030219)
GO-CAM causal activity model. Organism: Mus musculus.

Annotated activities:
- Or1e26 acts causally upstream of or within sensory perception of smell [sequence alignment: PMID 14611657]
- Or1e26 acts causally upstream of or within G protein-coupled receptor signaling pathway [sequence alignment: PMID 14611657]
- Or1e26 has olfactory receptor activity [sequence alignment: PMID 14611657]
Other statements:
- Or1e26 (located in membrane) [sequence alignment: PMID 14611657]